AIF1L (Homo sapiens): relations recorded in Comparative Toxicogenomics Database
Gene-to-gene relations here were derived automatically, often by joining two papers through a shared chemical. They need not mean that one gene acts on the other.

AIF1L has its expression controlled by FGF2 [PMID 37664457]; NOG [PMID 27188386]; TGFB1 [PMID 30165855].
AIF1L has its state changed by OGA.
AIF1L is affected by 17beta-estradiol [PMID 30165855]; 4,4'-sulfonyldiphenol [PMID 25912373]; Copper [PMID 20971185]; FR900359 [PMID 37730182]; N(alpha)-methyl-L-tryptophan [PMID 31054353]; N-methyl-4-phenylpyridinium [PMID 24810058]; acetylsalicylic acid [PMID 11906190]; acrylamide [PMID 28959563, 32763439]; aflatoxin B1 [PMID 21641981]; aldehyde [PMID 25014914]; all-trans-retinoic acid [PMID 21934132]; avobenzone [PMID 31016361]; benzo[a]pyrene [PMID 21569818, 26238291, 27901495, 30157460]; bisphenol A [PMID 31601247, 37567409]; butan-1-ol [PMID 29432896]; butanal [PMID 26079696]; caffeine [PMID 35688186]; cisplatin [PMID 27392435]; cocaine [PMID 15009677]; copper(II) sulfate [PMID 19549813]; coumarin [PMID 35688186]; cyclosporin A [PMID 21865292, 25562108]; cytarabine [PMID 21198554]; disodium selenite [PMID 18175754]; dorsomorphin [PMID 27188386].
AIF1L is affected by enzyme inhibitor [PMID 23301498]; fulvestrant [PMID 31601247]; pentanal [PMID 26079696]; perfluorooctanoic acid [PMID 26879310]; propanal [PMID 26079696]; sodium arsenite [PMID 29301061]; sulindac [PMID 11906190]; sunitinib [PMID 31533062]; temozolomide [PMID 31758290]; urethane [PMID 28818685]; valproic acid [PMID 19101580, 25979313, 26272509, 27188386, 28001369, 29154799].